Pathway: atrazine degradation
Organism: Azorhizobium caulinodans (strain ATCC 43989 / DSM 5975 / JCM 20966 / LMG 6465 / NBRC 14845 / NCIMB 13405 / ORS 571)

Class: Xenobiotic degradation

Sub-pathway: biuret from cyanurate
Step 1 of 1: Cyanuric acid amidohydrolase, gene AZC_3892, UniProt A8IKD2, EC 3.5.2.15
  cyanurate + H2O = 1-carboxybiuret + H(+) [RHEA:70363] PMID:22730121
  Regulation: Inhibited by barbituric acid.
  Function: Responsible for the hydrolysis of cyanuric acid, an intermediate formed during catabolism of s-triazine based compounds in herbicides such as atrazine and polymers such as melamine. Catalyzes the hydrolytic opening of the s-triazine ring of cyanuric acid (2,4,6-trihydroxy-s-triazine) to yield carbon dioxide and carboxybiuret, which spontaneously decarboxylates to biuret.
  Evidence for the pathway: by sequence model
